The Plant Defensin (Plant Defensin) Family (TC 1.C.45)
======================================================

Transporter Classification Database family. Class 1: Channels/Pores; subclass 1.C: Pore-Forming Toxins (Proteins and Peptides). Superfamily: Defensin Superfamily. 19 transport systems.

1.C.45.1.1  Antifungal protein 1, RsAFP1 prercursor Plants RsAFP1 precursor of Raphanus sativus ( P69241)
Substrates: molecule
Protein: AFP1 (P69241) - Defensin-like protein 1 - Raphanus sativus (Radish) (Raphanus raphanistrum var. sativus) - 1 TMS - Secreted
Structures: 1AYJ
PMIDs: 7780308, 1639777, 9636715
Pfam: PF00304

1.C.45.1.2  Flower-specific g-thionin precursor Plants g-thionin of Nicotiana tabacum (P32026)
Substrates: molecule
Protein: FST (P32026) - Defensin-like protein - Nicotiana tabacum (Common tobacco) - 1 TMS - Secreted
Structures: 1MR4
PMIDs: 1495489, 12473460
Pfam: PF00304

1.C.45.1.3  g-2 purothionin, the antifungal lentil seed defensin, Lc-def (47aas plus of 27aa leader peptide) (Finkina et al., 2008)
Example: Precursor of Lc-def of Lens culinaris (B3F051) [Plants]
Substrates: molecule
Protein: P20159 - Defensin-like protein 2 - Triticum aestivum (Wheat) - Secreted
PMIDs: 2226781
Pfam: PF00304

1.C.45.1.4  The antifungal lentil seed defensin, Lc-def (47aas plus of 27aa leader peptide) (Finkina et al., 2008)
Example: Defensin Lc-def of Lens culinaris
Substrates: molecule
Protein: B3F051 - Defensin Lc-def - Lens culinaris subsp. culinaris (Cultivated lentil) (Lens esculenta) - 1 TMS - Secreted
Structures: 2LJ7
PMIDs: 18468512
Pfam: PF00304

1.C.45.1.5  γ-thionin or defensin J1-2 of 74 aas
Example: Thionin of Capsicum annuum (bell pepper) [Plants]
Substrates: molecule
Protein: O65740 - Defensin J1-2 - Capsicum annuum (Capsicum pepper) - 1 TMS - Secreted

1.C.45.1.6  Plant vacuolar defensin, Pdf1.1, of 80 aas. It plays an antifungal role, and is involved in abiotic stress tolerance as well as inhibition of root growth (Oomen et al. 2011).
Example: Pdf1.1 of Arabidopsis thaliana
Protein: Q29SA6 - Putative plant defensin PDF1.1 - Arabidopsis halleri - 1 TMS
Structures: 2M8B

1.C.45.1.7  Knol1 domain-containing protein of 81 aas and 1 N-terminal TMS.
Example: Knot1 of Setaria italica (Foxtail millet) (Panicum italicum)
Protein: K3YLU9 - Knot1 domain-containing protein - Setaria italica (Foxtail millet) - 1 TMS

1.C.45.2.1  Defensin-like protein 106 of 106 aas
Example: Defensin of Arabidopsis thaliana
Substrates: molecule
Protein: At1g61688 (Q1G3Y1) - Defensin-like protein 106 - Arabidopsis thaliana (Mouse-ear cress) - 1 TMS - Secreted

1.C.45.2.2  Defensin-like protein 107 of 81 aas
Example: Defensin of Arabidopsis thaliana
Substrates: molecule
Protein: At2g40995 (Q2V413) - Defensin-like protein 107 - Arabidopsis thaliana (Mouse-ear cress) - 1 TMS - Secreted

1.C.45.2.3  Defensin-like protein of 74 aas
Example: Defensin of Ipomoea trifida (Morning glory)
Substrates: molecule
Protein: A4PHP9 - Defensin-like protein - Ipomoea trifida (Morning glory) - 1 TMS

1.C.45.3.1  Nasonin-1 of 56 aas and 1 N-terminal TMS; has antibacterial activity. The 3-D structure is known (2KOZ).
Example: Nasonin-1 of Nasonia vitripennis (Parasitic wasp)
Protein: LOC100120544 (D4P8I5) - Nasonin-1 - Nasonia vitripennis (Parasitic wasp) - 1 TMS

1.C.45.3.2  Uncharacterized protein of 73 aas and 1 N-terminal TMS.
Example: UP of Arabidopsis lyrata subsp. lyrata (Lyre-leaved rock-cress)
Protein: D7LQM6 - Uncharacterized protein - Arabidopsis lyrata subsp. lyrata (Lyre-leaved rock-cress) - 1 TMS

1.C.45.4.1  Defensin-like protein 195 of 89 aas and 1 N-terminal TMS, It is a serine (trypsin-like) protease inhibitor, and its NMR sturcture is available (Zhao et al. 2002).
Example: UP of Arabidopsis thaliana
Protein: ATTI1 (Q42328) - Defensin-like protein 195 - Arabidopsis thaliana (Mouse-ear cress) - 1 TMS - Secreted
Structures: 1JXC

1.C.45.4.2  Defensin-like protein 195, brazzein, of 54 aas; It is a taste-modifying protein, sweet-tasting. It is 2000 sweeter than sucrose on a molar basis (Caldwell et al. 1998). It has a pH-specific antimicrobial activity against bacteria (B. subtilis, E. coli and S. aureus) and the fungus C. albicans (Yount and Yeaman 2004).
Example: Brazzein of Pentadiplandra brazzeana
Protein: P56552 - Defensin-like protein - Pentadiplandra brazzeana (Oubli fruit tree) - Secreted
Structures: 1BRZ, 2BRZ, 2KGQ, 2KYQ, 2LY5, 2LY6, 2N66, 2N69, 4HE7

1.C.45.5.1  Big defensin-1, BD1, of 124 aas and 2 TMSs, an antimicrobial peptide (González et al. 2017).
Example: BD1 of Argopecten purpuratus (Chilean northern scallop)
Protein: ANK58567.1 - big defensin 1 - Argopecten purpuratus - 2 TMS

1.C.45.5.2  Big defensin, BD, of 117 aas and 2 TMSs
Example: BD of Tachypleus tridentatus (Japanese horseshoe crab)
Protein: P80957 - Big defensin - Tachypleus tridentatus (Japanese horseshoe crab) - 2 TMS - Secreted
Structures: 2RNG, 2RQ2

1.C.45.5.3  Big defensin isoform XI of 169 aas and 2 TMSs.
Example: BD of Crassostrea gigas
Protein: XP_019919418.1 - PREDICTED: big defensin isoform X1 - Crassostrea gigas - 2 TMS

1.C.45.5.4  Big defensin of 111 aas and 2 TMSs
Example: BD of Anadara broughtonii (Blood clam) (Scapharca broughtonii)
Protein: J9QL65 - Big defensin - Anadara broughtonii (Blood clam) - 2 TMS - Secreted

1.C.45.5.5  Big defensin of 162 aas and 2 TMSs
Example: BD of Lingula unguis
Protein: XP_013380127.1 - big defensin - Lingula anatina - 1 TMS